DNA Methylation of PGC-1A Is Associated With Elevated mtDNA Copy Number and Altered Urinary Metabolites in Autism Spectrum Disorder
DNA Methylation of PGC-1α Is Associated With Elevated mtDNA Copy Number and Altered Urinary Metabolites in Autism Spectrum Disorder. Sophia Bam, et al. Front Cell Dev Biol. 2021;9:696428. PMC8352569, F3

Differentially methylated genes converge on pathways regulating mitochondrial homeostasis in response to metabolic and oxidative stress. Mitochondrial homeostasis is maintained by differentially methylated genes (in red) involved in mitochondrial biogenesis, fission and fusion that converge on the regulation of mitochondrial copy number in response to metabolic and oxidative stress. Metabolic stress, which decreases ATP production, activates cAMP and AMPK signaling leading to the transcription and activation of PGC-1α. PGC-1α upregulates the expression of Nrf1 and GABPA which induce the transcription of the mitochondrial transcription factors to facilitate mitochondrial biogenesis. PGC-1α also upregulates the transcription of antioxidant enzymes to modulate oxidative stress or ROS levels. Oxidative stress activates the redox-sensitive Nfe2l2 pathway, which upregulates both GABPA and the Pink-Parkin pathway that controls mitophagy, fission and fusion (Nfe2l2 = nuclear factor erythroid 2-related factor 2; NRF1 = Nuclear respiratory factor 1; p62 = ubiquitin-binding protein p62; Pink = PTEN-induced kinase 1; ROS = reactive oxygen species).

Possible Homo sapiens genes, matched automatically to the figure's text: GABPA, NRF1, STOML2, OPA1, MFN2, FIS1
